MNXR121292: glycine oxidase

Reaction: H(+) (MNXM1) + aminomethylphosphonate (MNXM31427) + glyoxylate (MNXM69) + H2O2 (MNXM732620) = glyphosate (MNXM55490) + O2 (MNXM735438) + H2O (WATER)
Mass and charge balanced.
EC numbers: 1.4.3.19 (glycine oxidase)

The same reaction in each source database:
- MetaCyc RXN-17951: glyphosate + dioxygen + H2O => (aminomethyl)phosphonate + glyoxylate + hydrogen peroxide + H+
- Rhea 52740: glyphosate + O2 + H2O = aminomethylphosphonate + glyoxylate + H2O2 + H(+)
- ModelSEED rxn42586: H2O + O2 + Glyphosate = H2O2 + Glyoxalate + AMPA
